Analyses of the peptidoglycan biosynthesis pathway within the eight C
Comparative genomics of Campylobacter concisus isolates reveals genetic diversity and provides insights into disease association. Nandan P Deshpande, et al. BMC Genomics. 2013;14:585-585. PMC3765806, F5

Analyses of the peptidoglycan biosynthesis pathway within the eight C. concisus strains. A: Phylogenetic analysis of the concatenated sequences of the peptidoglycan biosynthesis pathway within the eight C. concisus strains. B: Genes in the peptidoglycan biosynthesis pathway with SNPs are highlighted in red.
